# The General Bacterial Porin (GBP) Family (TC 1.B.1)

Transporter Classification Database family. Class 1: Channels/Pores; subclass 1.B: β-Barrel Porins. Superfamily: Outer Membrane Pore-forming Protein I (OMPP-I) Superfamily. 74 transport systems.

1.B.1.1.1  OmpF general porin. OmpF can deliver peptides of >6 KDa (epitopes) including protamine, through the pore lumen from the periplasm to the outside (Housden et al., 2010; Ghale et al. 2014). For cephalosporin antibiotics, the interaction strength series is ceftriaxone > cefpirome > ceftazidime (Lovelle et al. 2011). An unfolded protein such as colicin E9 can thread through OmpF from the outside to reach the periplasm (Housden et al. 2013). Polynucleotides can pass through OmpF (Hadi-Alijanvand and Rouhani 2015). LPS influences the movement of bulk ions (K+ and Cl-), but the ion selectivity of OmpF is mainly affected by bulk ion concentrations (Patel et al. 2016). OMPs such as OmpF cluster into islands that restrict their lateral mobility, while IMPs generally diffuse throughout the cell. Rassam et al. 2018 demonstrated that when transient, energy-dependent transmembrane connections are formed, IMPs become subjugated by the inherent organisation of OMPs, and that such connections impact IMP function. They showed that while establishing a translocon for import, colicin ColE9 sequesters the IMPs of the proton motive force (PMF)-linked Tol-Pal complex into islands mirroring those of colicin-bound OMPs. Through this imposed organisation, the bacteriocin subverts the outer-membrane stabilizing role of Tol-Pal, blocking its recruitment to cell division sites and slowing membrane constriction. The ordering of IMPs by OMPs via an energised inter-membrane bridge represents an emerging functional paradigm in cell envelope biology (Rassam et al. 2018). Colicin E9 (ColE9) disordered regions exploit OmpF for direction-specific binding, which ensures the constrained presentation of an activating signal within the bacterial periplasm (Housden et al. 2018). Anionic lipid binding can prevent closure of OmpF channels, thereby increasing access of antibiotics that use porin-mediated pathways (Liko et al. 2018). OmpF may be the major route of D-lactate/D-3-hydroxybutyrate oligo-ester secretion (Utsunomia et al. 2017). Lipid Headgroup Charge and Acyl Chain Composition Modulate Closure of the channel (Perini et al. 2019). Piperacillin, tazobactam, ampicillin and sulbactam interact strongly with OmpF, and may be transported (Wang et al. 2019). Gating kinetics are governed by lipid characteristics so that each stage of a sequential closure is different from the previous one, probably because of intra- or intermonomeric rearrangements (Perini et al. 2019). OmpF transports fosfomycin (Golla et al. 2019) and bacteriocins into cells. Polypeptide transport/binding processes generate an essentially irreversible, hook-like assembly that constrains an import activating peptide epitope between two subunits of the OmpF trimer (Lee et al. 2020). Physical properties of bacterial porins (OmpF and OmpC) match environmental conditionsof induction (Milenkovic et al. 2023). Enrofloxacin caused blockage of ion current through OmpF, depending on the side of addition to the assymetic bilayer containing lipopolysaccharide and the transmembrane voltage applied (Donoghue et al. 2023). OmpF homologs are OmpK35 of Klebsiella pneumoniae and OmpE35 of Enterobacteria cloacae, and these porins transport ciprofloxacin (Acharya et al. 2024). OmpC and OmpF outer membrane porins of Escherichia coli and Salmonella enterica form bona fide amyloids (Belousov et al. 2023). Mechanisms of ciprofloxacin translocation through OmpF and other major diffusion channels of the ESKAPE pathogens Klebsiella pneumoniae and Enterobacter cloacae have been elucidated (Acharya et al. 2024). The presence of the enterobacterial common antigen (ECA) and capsular polysaccharides CPSs in the outer membrane (OM) enhances the rigidity and stability of the OM while reducing the pore size of OmpF and increasing its cation selectivity (Gao et al. 2025).
  Example: OmpF of E. coli (P02931) [Proteobacteria]
  Substrates: ion, peptide, ciprofloxacin, cefpirome, ceftriaxone, ceftazidime
  Protein: ompF (P02931) - Outer membrane porin F - Escherichia coli (strain K12) - 1 TMS - Cell outer membrane / Multi-pass membrane protein
  Structures: 1BT9, 1GFM, 1GFN, 1GFO, 1GFP, 1GFQ, 1HXT, 1HXU, 1HXX, 1MPF, 1OPF, 2OMF, 2ZFG, 2ZLD, 3FYX, 3HW9, 3HWB, 3K19, 3K1B, 3POQ, 3POU, 3POX, 4GCP, 4GCQ, 4GCS, 4JFB, 4LSE, 4LSF, 4LSH, 4LSI, 3O0E, 4D5U, 5NUO, 5NUQ, 5NUR
  PMIDs: 6294623, 8905232, 9278503, 16738553, 7037455, 7049161, 2997131, 9298646, 9629924, 16079137, 1380671, 7524100, 9843370
  Pfam: PF00267

1.B.1.1.2  PhoE phosphoporin. The 3-d structure is available (PDB#1PHO)
  Example: PhoE of E. coli [Bacteria]
  Substrates: phosphate(3-)
  Protein: phoE (P02932) - Outer membrane porin PhoE - Escherichia coli (strain K12) - 1 TMS - Cell outer membrane / Multi-pass membrane protein
  Structures: 1PHO
  PMIDs: 6341601, 9278503, 16738553, 6089111, 1848301, 1848682, 1380671, 7679770
  Pfam: PF00267

1.B.1.1.3  OmpC general porin. Expression of OmpC and OmpF is reciprocally regulated by the EnvZ/OmpR sensor kinase/response regulator system (Egger et al. 1997). Mutants isolated from patients with MDR E. coli, resistant to several antibiotics, showed decreased permeability to these antibiotics (Lou et al. 2011). The diffusion route of the fluoroquinolone, enrofloxacin, through the OmpC porin has been reported (Prajapati et al. 2018). This system also transports azithromycin (Luo et al. 2024). Conserved lipid-facing basic residues promote the insertion of the porin OmpC into the E. coli outer membrane (Peterson et al. 2025).
  Example: OmpC of E. coli [Bacteria]
  Substrates: orobol, antimicrobial agent
  Protein: ompC (P06996) - Outer membrane porin C - Escherichia coli (strain K12) - 1 TMS - Cell outer membrane / Multi-pass membrane protein
  Structures: 2J1N, 2J4U, 2ZLE, 3NB3, 4A8D
  PMIDs: 6304064, 9097040, 9278503, 16738553, 6297988, 2997131, 9298646, 9629924
  Pfam: PF00267

1.B.1.1.4  Weakly anion-selective NmpC (OmpD) porin (Prilipov et al. 1998). Transports methyl benzyl viologen, ceftriaxone and hydrogen peroxide in Salmonella species (Hu et al. 2011; Calderón et al. 2010).
  Example: NmpC of E. coli [Bacteria]
  Substrates: anion, hydrogen peroxide, ceftriaxone
  Protein: nmpC (P21420) - Putative outer membrane porin protein NmpC - Escherichia coli (strain K12) - 1 TMS - Cell outer membrane / Multi-pass membrane protein
  PMIDs: 3017988, 9278503, 8057841, 8648624
  Pfam: PF00267

1.B.1.1.5  LC (lysogenic conversion) porin. Can replace OmpC and OmpF and is therefore probably non-selective (Fralick et al. 1990). Synthesis is subject to catabolite repression mediated by the cyclicAMP receptor protein, CRP (Blasband and Schnaitman 1987).
  Example: LC porin of phage PA-2 [Phage]
  Substrates: molecule
  Protein: LC (P07238) - Outer membrane porin protein LC - Enterobacteria phage PA-2 (Bacteriophage PA-2) - 1 TMS - Host cell outer membrane / Multi-pass membrane protein
  PMIDs: 3017988
  Pfam: PF00267

1.B.1.1.6  Major outer membrane porin, OpnP. Probably orthologous to the E. coli OmpF. Expression of the opnP gene is activated by EnvZ and regulated by temperatur (Forst et al. 1995; Forst and Tabatabai 1997).
  Example: OpnP of Xenorhabdus nematophilus [Bacteria]
  Substrates: molecule
  Protein: ompF (Q56828) - Outer membrane porin F - Xenorhabdus nematophila (strain ATCC 19061 / DSM 3370 / CCUG 14189 / LMG 1036 / NCIMB 9965 / AN6) - 1 TMS - Cell outer membrane / Multi-pass membrane protein
  PMIDs: 8817498
  Pfam: PF00267

1.B.1.1.7  ComP porin. A virulence factor essential for cytotoxicity and apoptosis by this enteric pathogen (Tsugawa et al., 2008)
  Example: ComP of Plesiomonas shigelloides (A0JCJ5) [Bacteria]
  Substrates: molecule
  Protein: A0JCJ5 - ComP - Plesiomonas shigelloides - 1 TMS - Cell membrane / Peripheral membrane protein
  PMIDs: 18318838
  Pfam: PF00267

1.B.1.1.8  Trimeric 16 TMS non-specific porin, Omp-EA (Elazer et al., 2007)
  Example: Omp-EA of Erwinia amylovora (A0RZH5) [Bacteria]
  Substrates: orobol
  Protein: omp-EA (A0RZH5) - Outer membrane protein Omp-EA - Erwinia amylovora (Fire blight bacteria) - 1 TMS - Membrane / Multi-pass membrane protein
  PMIDs: 17211539
  Pfam: PF00267

1.B.1.1.9  OmpU porin (weakly cation-selective; expression is induced by bile salts; OmpU mediates bile salt resistance) (Wang et al., 2003). This protein is 65% identical to OmpU of Vibrio alginolyticus which is involved in iron balance (Lv et al. 2020).
  Example: OmpU of Listonella (Vibrio) anguillarum (Q8GD13) [Bacteria]
  Substrates: cation, bile acid
  Protein: Q8GD13 - OmpU - Vibrio anguillarum (Listonella anguillarum) - 1 TMS - Secreted
  PMIDs: 12686648
  Pfam: PF00267

1.B.1.1.10  Putative porin
  Example: Putative porin of Dickeya dadantii [γ-Proteobacteria]
  Substrates: molecule
  Protein: C6C3T8 - Porin Gram-negative type - Dickeya dadantii (strain Ech703) - 1 TMS

1.B.1.1.11  Porin OmpPst1. Transports carbapenem antibiotics imipenem will slow flux and meropenem with rapid flux in a reconsituted ion conductance system (Bajaj et al. 2012).
  Example: OmpPst1 of Providencia stuartii [Proteobacteria]
  Substrates: meropenem, 2-(Biaryl)carbapenems
  Protein: J9VHK9 - Porin - Providencia stuartii - 1 TMS - Cell outer membrane / Multi-pass membrane protein

1.B.1.1.12  High conductance Omp35 (OmpK35; OmpF) porin. Expression levels are important for beta-lactam/cephalosporin resistance (Bornet et al. 2004). 95% identical to the Klebsiella pneumoniae orthologue, OmpK35 (Taherpour and Hashemi 2013). In K. pneumoniae, colistin-based combination therapy with a carbapenem and/or tigecycline was associated with significantly decreased mortality rates due in part to synergistic induction of porins K35 and K36 (Stein et al. 2015). They influence imipenem susceptibility as well (Wassef et al. 2015). These two porins play roles in conferring carbapenem resistance in K. pneumoniae (Hamzaoui et al. 2018; Ye et al. 2018). Loss of a single porin (OmpK35 or OmpK36 (TC# 1.B.1.1.19) in Klebsiella pneumoniae is paired with reductions in capsule, increased LPS, and up-regulated transcription of compensatory porin genes, but loss of both porins resulted in an increase in capsule production. Loss of OmpK35 alone or dual porin loss was further associated with reduced oxidative burst by macrophages and increased ability of the bacteria to survive phagocytic killing (Brunson et al. 2019).
  Example: Omp35 of Enterobacter (Aerobacter) aerogenes [Proteobacteria]
  Substrates: beta-lactam antibiotic, cephalosporin, imipenem
  Protein: Q6RW54 - Outer membrane porin protein - Enterobacter aerogenes - 1 TMS

1.B.1.1.13  Omp36 (OmpC) porin of 375 aas (Dé et al. 2001; Bornet et al. 2004). Mutations affect beta-lactam and carbapenem (imipenem) sensitivity (Pavez et al. 2016).
  Example: Omp36 of Enterobacter (Aerobacter) aerogenes [Proteobacteria]
  Substrates: beta-lactam, imipenem, 2-(Biaryl)carbapenems
  Protein: Q9AGC9 - Omp36 porin - Enterobacter aerogenes - 1 TMS - Cell outer membrane / Multi-pass membrane protein

1.B.1.1.14  Major voltage-independent outer membrane porin, OmpH (Chevalier et al. 1993). A 3D model was obtained using in silico modeling. OmpH is probably a homotrimeric, 16 stranded, β-barrel porin involved in the non-specific transport of small, hydrophilic molecules, serving osmoregulatory functions (Ganguly et al. 2015).
  Example: OmpH of Pasteurella multocida [Proteobacteria]
  Substrates: molecule
  Protein: ompH (Q9CNN9) - Major outer membrane protein - Pasteurella multocida (strain Pm70) - 1 TMS - Cell outer membrane / Multi-pass membrane protein

1.B.1.1.15  OmpU porin (cation-selective; PK/PCl = 14; bile salt inducible) (low permeability to bile) (Simonet et al., 2003). OmpU influences sensitivities to β-lactam antibiotics and sodium deoxycholate induction of biofilm formation and growth on large sugars (Pagel et al., 2007). The effective pore radus is 0.55 nm which increases with acidic pH but decreases with increasing ionic strength (Duret and Delcour 2010). OmpU induces target animal cell death after it inserts into host mitochondrial membranes (Gupta et al. 2015). The high resolution structures of OmpT and OmpU, the two major porins in V. cholerae, have been determined, and both have unusual constrictions that create narrower barriers for small-molecule permeation and change the internal electric fields of the channels (Pathania et al. 2018). Vibrio cholerae OmpU activates dendritic cells via TLR2 and the NLRP3 inflammasome (Dhar et al. 2023). Four conserved domains in OmpU are linked with resistance to bile and host-derived antimicrobial peptides. Mutant strains for these domains exhibit differential susceptibility patterns to these and other antimicrobials. A mutant strain in which the four domains of the clinical allele were exchanged for those of a sensitive strain exhibits a resistance profile closer to a porin deletion mutant. Finally, using phenotypic microarrays, novel functions of OmpU and their connection with allelic variability were uncovered (Grant et al. 2023).
  Example: OmpU of Vibrio cholerae [Bacteria]
  Substrates: sodium dodecyl sulfate, cation, beta-lactam antibiotic
  Protein: ompU (P0C6Q6) - Outer membrane protein U - Vibrio cholerae serotype O1 (strain ATCC 39315 / El Tor Inaba N16961) - 1 TMS - Cell outer membrane / Multi-pass membrane protein
  Structures: 5ONU

1.B.1.1.16  OmpC of 367 aas (Vostrikova et al. 2013).
  Example: OmpC of Yersinia enterocolitica [Proteobacteria]
  Substrates: molecule
  Protein: F4MY44 - Outer membrane protein C - Yersinia enterocolitica W22703 - 1 TMS - Cell outer membrane / Multi-pass membrane protein

1.B.1.1.17  OmpF of 243 aas (Vostrikova et al. 2013).
  Example: OmpF of Yersinia enterocolitica [Proteobacteria]
  Substrates: molecule
  Protein: F4MVD5 - Outer membrane protein F - Yersinia enterocolitica W22703 - Cell outer membrane / Multi-pass membrane protein

1.B.1.1.18  Putative porin of 381 aas
  Example: PP of Klebsiella pneumoniae [Proteobacteria]
  Substrates: molecule
  Protein: B5Y0L3 - Uncharacterized protein - Klebsiella pneumoniae (strain 342) - 1 TMS

1.B.1.1.19  Outer membrane porin, KpnO, OmpCKP or OmpK36 of 367 aas. Loss causes increased drug (e.g., carbapenem and imipenem, but not colistin) resistance (Wassef et al. 2015, Jasim et al. 2018) decreased virulence and increased susceptibility to gastrointestinal stress (García-Sureda et al. 2011; Srinivasan et al. 2012). Expression is under PhoBR control. Porin deficiency is a widespread phenomenon, probably accounting for elevated ertapenem resistance (Wise et al. 2018). Loss of OmpK36 gives rise to carbapenem resistance (i.e., meropenem resistance) (Pal et al. 2019).
  Example: KpnO of Klebsiella pneumoniae [Proteobacteria]
  Substrates: meropenem, ertapenem, imipenem, 2-(Biaryl)carbapenems
  Protein: D6QLX8 - OmpK36 - Klebsiella pneumoniae - 1 TMS - Cell outer membrane / Multi-pass membrane protein

1.B.1.1.20  Outer membrane porin 1, OmpPst1 or Omp-Pst1. Transports beta lactams with decreased efficiency in the order of ertapenem > cefepime > cefoxitin (Tran et al. 2010). 93% identical in sequence to 1.B.1.1.11. Voltage-gating of this porin and porin 2 (TC# 1.B.1.1.24) from the same organism have been analyzed (Song et al. 2015). Facing channels are open in any two adjacent porin structures, suggesting that dimers and trimers not only promote cell-to-cell contact but also contribute to intercellular communication (El-Khatib et al. 2018).
  Example: OmpPst1 of Providencia stuartii [Proteobacteria]
  Substrates: cefepime, cefoxitin, ertapenem
  Protein: J9VK71 - Porin - Providencia stuartii - 1 TMS - Cell outer membrane / Multi-pass membrane protein

1.B.1.1.21  Outer membrane non-specific porin, OmpN or OmpS2, under the control of SoxS, and coregulated with the ydbK gene encoding pyruvate:flavodoxin oxidoreductase which plays a role in protection against oxidative stress (Prilipov et al. 1998; Fàbrega et al. 2012). MicC sRNA acts together with the σE envelope stress response pathway to control OmpN levels in response to β-lactam antibiotics (Dam et al. 2017).
  Example: OmpN of E. coli [Proteobacteria]
  Substrates: molecule
  Protein: ompN (P77747) - Outer membrane porin N - Escherichia coli (strain K12) - 1 TMS - Cell outer membrane / Multi-pass membrane protein

1.B.1.1.22  Outer membrane porin of 383 aas, OmpS2. Activated by OmpR and LeuO (Fernández-Mora et al. 2004).
  Example: OmpS2 of Salmonella typhi [Proteobacteria]
  Substrates: molecule
  Protein: ompS2 (Q56111) - Outer membrane protein S2 - Salmonella typhi - 1 TMS - Cell outer membrane / Multi-pass membrane protein

1.B.1.1.23  Outer membrane trimeric porin, OmpY (also called OmpN or OmpC2) of 360 aas. The effects of the length of loop L2 on function and stability have been studied (Solov'eva et al. 2017).
  Example: OmpY of Yersinia pseudotuberculosis [Proteobacteria]
  Substrates: molecule
  Protein: A7FIL0 - Outer membrane protein N - Yersinia pseudotuberculosis serotype O:1b (strain IP 31758) - 1 TMS

1.B.1.1.24  Porin 2 (Omp-Pst2 or OmpPst2) of 365 aas. Voltage gating is observed for Omp-Pst2, where the binding of cations in-between L3 and the barrel wall results in exposing a conserved aromatic residue in the channel lumen, thereby halting ion permeation. Comparison of Omp-Pst1 (TC# 1.B.1.1.20) with Omp-Pst2 suggested that their differing sensitivities to voltage is encoded in the hydrogen-bonding network anchoring L3 onto the barrel wall. The strength of this network governs the probability of cations binding behind L3. That Omp-Pst2 gating is observed only when ions flow against the electrostatic potential gradient of the channel suggests a possible role for this porin in the regulation of charge distribution across the outer membrane and bacterial homeostasis (Song et al. 2015).
  Example: OmpPst2 of Providenica stuartii [Proteobacteria]
  Substrates: molecule
  Protein: E3U905 - Porin 2 - Providencia stuartii - 1 TMS
  Structures: 4D65

1.B.1.1.25  Anion-selective, voltage-sensitive porin, VCA_1008, of 331 aas with a pore exclusion limit of 6.9 nm (Goulart et al. 2015).
  Example: VCA_1008 of Vibrio cholerae
  Substrates: anion
  Protein: Q9KKU2 - Outer membrane protein, putative - Vibrio cholerae serotype O1 (strain ATCC 39315 / El Tor Inaba N16961) - 1 TMS

1.B.1.1.26  The mature outer membrane protein, OmpC of 342 aas. Elicits an immune response (Yadav et al. 2016).
  Example: OmpC of Aeromonas hydrophila
  Substrates: molecule
  Protein: K8DWI0 - Mature outer membrane protein C - Aeromonas hydrophila

1.B.1.1.27  Outer membrane porin, OmpS1 of 394 aas. mutants defective for OmpS1 are attenuated for virulence in mice (Rodríguez-Morales et al. 2006).
  Example: OmpS1 in Salmonella enterica serovar Typhi
  Protein: ompS1 (Q56110) - Outer membrane protein S1 - Salmonella typhi - 1 TMS - Cell outer membrane / Multi-pass membrane protein

1.B.1.1.28  OmpF of 364 aas and 1 N-terminal TMS. It has an abnormally high closing potential possibly due to charged residues and intramolecular bonds (Chistyulin et al. 2019).
  Example: OmpF of Yersinia ruckeri
  Substrates: molecule
  Protein: AJW81160 - AJW81160.1 OmpF - Yersinia ruckeri - 1 TMS

1.B.1.1.29  Outer membrane porin, OmpE36, of 369 aas and 1 N-terminal TMS. It is 90% identical to Omp36 (TC# 1.B.1.1.13). Divalent cations, especially Ca2+, stabilize its binding to LPS molecules (Kesireddy et al. 2019).
  Example: OmpE36 of Klebsiella aerogenes (Enterobacter aerogenes)
  Substrates: molecule
  Protein: A2IBY3 - OmpE36 - Klebsiella aerogenes - 1 TMS - Cell outer membrane / Multi-pass membrane protein

1.B.1.1.30  OmpU of 337 aas. OmpU is recognized by Toll-Like receptors in monocytes and macrophages for the induction of proinflammatory responses (Gulati et al. 2019).
  Example: OmpU of Vibrio parahaemolyticus
  Substrates: molecule
  Protein: ompU (Q87LZ1) - Outer membrane protein U - Vibrio parahaemolyticus serotype O3:K6 (strain RIMD 2210633) - 1 TMS - Cell outer membrane / Multi-pass membrane protein

1.B.1.1.31  OmpC of 384 aas and 1 N-terminal TMS.
  Example: OmpC of Enterobacter hormaechei
  Protein: VAM18081.1 - OmpC porin - Enterobacter hormaechei - 1 TMS

1.B.1.1.32  Outer membrane porin, OmpN or OmpK37 of 374 aas and 1 N-terminal TMS. It was found to have higher mutability as a distinguishing feature which makes it an important protein in monitoring the evolving resistances in microorganisms
  Example: OmpN of Klebsiella pneumoniae
  Substrates: antimicrobial agent
  Protein: O87754 - OmpK37 porin - Klebsiella pneumoniae - 1 TMS - Cell outer membrane / Multi-pass membrane protein

1.B.1.1.33  Putative porin of 467 aas
  Example: Porin of Alteromonadales bacterium TW-7
  Substrates: molecule
  Protein: EAW27691.1 - hypothetical protein ATW7_12808 - Alteromonadales bacterium TW-7

1.B.1.2.1  Omp25 of 255 aas. Associates with CarO (Siroy et al. 2005).
  Example: Omp25 of Acidetobacter baumannii [Proteobacteria]
  Substrates: molecule
  Protein: B2I1H5 - Putative porin - Acinetobacter baumannii (strain ACICU) - 1 TMS

1.B.1.2.2  Putative porin of 251 aas
  Example: PP of Shewanella piezotolerans [Proteobacteria]
  Substrates: molecule
  Protein: B8CUL8 - Putative uncharacterized protein - Shewanella piezotolerans (strain WP3 / JCM 13877) - 1 TMS

1.B.1.2.3  Putative porin of 306 aas
  Example: PP of Colwellia psychrerythraea (Vibrio psychroerythus) [Proteobacteria]
  Substrates: molecule
  Protein: Q47WA7 - Putative uncharacterized protein - Colwellia psychrerythraea (strain 34H / ATCC BAA-681) - 1 TMS

1.B.1.2.4  Outer membrane porin, Omp33 or Omp33-36. This protein is a virulence factor and induces apoptosis in the host (Rumbo et al. 2014; Smani et al. 2013). It is involved in carbapenem resistance and is highly polymorphic (Novović et al. 2018).
  Example: Omp33-36 of Acinetobacter baumannii [Proteobacteria]
  Substrates: molecule
  Protein: Q5K1Z4 - 33-36 kDa outer membrane protein - Acinetobacter baumannii

1.B.1.3.1  Omp2 porin. Several differing sequences for this protein can be found in GenBank. The one with acc# P46025 is 80% identical to the one listed here in TCDB. It may transport β-lactams and novobiocin (Zwama et al. 2019).
  Example: Omp2 of Haemophilus influenzae [Bacteria]
  Substrates: molecule
  Protein: ompP2 (P46027) - Outer membrane protein P2 - Haemophilus influenzae - 1 TMS - Cell outer membrane / Multi-pass membrane protein
  PMIDs: 8022287, 8412618
  Pfam: PF00267

1.B.1.3.2  OmpP2 porin (transports NAD and NMN; transport Km=5 mM; may also serve as a general diffusion porin) (Andersen et al., 2003). Its solute transport activity with size exclusion limit has been described (Kattner et al. 2015).
  Example: OmpP2 of Haemophilus influenzae (Q48217) [Bacteria]
  Substrates: NMN zwitterion, NAD(+)
  Protein: ompP2 (Q48217) - Outer membrane protein P2 - Haemophilus influenzae - 1 TMS - Cell outer membrane / Multi-pass membrane protein
  PMIDs: 8412618

1.B.1.3.3  Putative porin
  Example: Putative porin of Haemophilus parainfluenzae [γ-Proteobacteria]
  Substrates: molecule
  Protein: F0ER46 - Gram-negative porin superfamily protein - Haemophilus parainfluenzae ATCC 33392 - 1 TMS

1.B.1.3.4  Putative porin
  Example: Putaive porin of Neisseria sp. [β-Proteobacteria]
  Substrates: molecule
  Protein: D7MYY4 - Putative uncharacterized protein - Neisseria sp. oral taxon 014 str. F0314 - 1 TMS

1.B.1.4.1  Omp porin
  Example: Omp porin of Bordetella pertussis [Bacteria]
  Substrates: molecule
  Protein: BP0840 (Q04064) - Outer membrane porin protein BP0840 - Bordetella pertussis (strain Tohama I / ATCC BAA-589 / NCTC 13251) - 1 TMS - Cell outer membrane / Multi-pass membrane protein
  PMIDs: 1658537, 12910271
  Pfam: PF00267

1.B.1.4.2  Phthalate porin, OphP (Chang et al. 2009).
  Example: OphP of Burkholderia capacia (C0LZS0) [Bacteria]
  Substrates: phthalate(2-)
  Protein: C0LZS0 - OphP - Burkholderia cepacia - Membrane / Multi-pass membrane protein
  Pfam: PF00267

1.B.1.4.3  Porin of 38 KDa,Omp38 in Burkholderia pseudomallei, the causative agent of melioidosis, an infectious disease of animals and humans. MDR can be due to mutations in Omp38. Ion current blockages of reconstituted Omp38 by seven antimicrobial agents occurred in a concentration-dependent manner with the translocation on-rate following the order: norfloxacin>ertapenem>ceftazidime>cefepime>imipenem>meropenem>penicillin G (Suginta et al. 2011). Also allows transport of neutral sugars and numerous antimicrobial agents including cephalosporin and carbapenem (Aunkham et al. 2014).
  Example: Omp38 of Burkholderia pseudomallei [Proteobacteria]
  Substrates: norfloxacin, ceftazidime, cefepime, meropenem, ertapenem, imipenem
  Protein: omp38 (Q7WZL2) - Outer membrane porin - Burkholderia pseudomallei - 1 TMS

1.B.1.4.4  Outer membrane porin of 353 aas (Brunen et al. 1991).
  Example: OMP of Acidovorax delafieldii [Proteobacteria]
  Substrates: molecule
  Protein: C5TAP8 - Porin Gram-negative type - Acidovorax delafieldii 2AN

1.B.1.4.5  Porin-like protein
  Example: Porin of Chlorobium phaeobacteroides [Chlorobi]
  Substrates: molecule
  Protein: B3EKB5 - Outer membrane protein (Porin)-like protein - Chlorobium phaeobacteroides (strain BS1) - 1 TMS

1.B.1.4.6  Putative porin of 248 aas
  Example: PP of Burkholderia cepacia (T0ET67) [Proteobacteria]
  Substrates: molecule
  Protein: T0ET67 - General bacterial porin domain protein - Burkholderia cenocepacia K56-2Valvano

1.B.1.4.7  Outer membrane porin, OMPNK8 of 380 aas. Probably involved in transport of and chemotaxis toward β-ketoadipate; encoded by a gene (orf1) on a megaplasmid (pNK8) that carries the gene cluster (orf1-tfdT-CDEF), encoding chlorocatechol-degrading enzymes. orf1 is induced by the presence of 3-chlorobenzoate as is the tfd operon (Yamamoto-Tamura et al. 2015).
  Example: OMPNK8 of Burkholderia sp. NK8
  Substrates: molecule
  Protein: V5YPB2 - Outer-membrane porin protein - Burkholderia sp. NK8 - 1 TMS

1.B.1.4.8  Outer membrane porin of 394 aas and 16 predicted beta strands, isolated from an endosymbiont of a trypanosomatid protozoan (Andrade et al. 2011).
  Example: Porin of an endosymbiont of Crithidia deanei
  Substrates: molecule
  Protein: E2IFU4 - Porin - endosymbiont of Crithidia deanei

1.B.1.4.9  OmpQ porin of 364 aas
  Example: OmpQ of Bordetella parapertussis
  Substrates: molecule
  Protein: Q7W4U8 - Outer membrane porin protein OmpQ - Bordetella parapertussis (strain 12822 / ATCC BAA-587 / NCTC 13253) - 1 TMS

1.B.1.5.1  Oma1 porin (Class 1) (Tanabe et al., 2010)
  Example: Oma1 of Neisseria gonorrhoeae [Bacteria]
  Substrates: molecule
  Protein: porA (P05430) - Major outer membrane protein P.IA - Neisseria gonorrhoeae - 1 TMS - Cell outer membrane / Multi-pass membrane protein
  PMIDs: 3122212
  Pfam: PF00267

1.B.1.5.2  PorA porin, cation selective at pH > 6; anion selective at pH < 4 (a continuum electrodiffusion model accounts for the results) (Cervera et al., 2008). Both PorA and PorB have been used for vaccine development (Whiting et al. 2019).
  Example: PorA of Neisseria meningitidis [Bacteria]
  Substrates: ion
  Protein: Q05520 - PorA - Neisseria meningitidis - Cell outer membrane / Multi-pass membrane protein
  PMIDs: 1904526, 1652557, 8057850
  Pfam: PF00267

1.B.1.5.3  Major outer membrane protein IB (OMB) (slightly cation-selective porin)
  Example: OMB of Neisseria sicca [Bacteria]
  Substrates: cation
  Protein: por (P30692) - Major outer membrane protein P.IB - Neisseria sicca - 1 TMS - Cell outer membrane / Multi-pass membrane protein
  PMIDs: 1330818
  Pfam: PF00267

1.B.1.5.4  PorB porin (Song et al. 1998; Tanabe et al., 2010). The 2.3 Å structure has been determined by x-ray crystallography. There are three putative solute translocation pathways through the channel pore: One pathway transports anions nonselectively, one tranports cations nonselectively, and one facilitates the specific uptake of sugars (Kattner et al. 2012). Regulated by ATP binding (Tanabe et al., 2010). Exhibits voltage-dependent closure (Jadhav et al. 2013). Its unique solute transport activity with size exclusion limit has been described (Kattner et al. 2015). The β-lactam antibiotic ampicillin binds to PorB (Bartsch et al. 2019). Recombination in loop regions between pathogenic and non-pathogenic Neisseria spp. has been observed, suggested a mechanism for developing variation in drug resistance (Manoharan-Basil et al. 2023). Gonococcal PorB is a multifaceted modulator of host immune responses (Jones et al. 2024).
  Example: PorB porin of Neisseria meningitidis [Bacteria]
  Substrates: ion, UDP-sugar
  Protein: porB (P30687) - Major outer membrane protein P.IB - Neisseria meningitidis serogroup B - 1 TMS - Cell outer membrane / Multi-pass membrane protein
  PMIDs: 1330818
  Pfam: PF00267

1.B.1.5.5  PorB (Class 2). The 2.3 Å structure has been determined by x-ray crystallography. There are three putative solute translocation pathways through the channel pore: One pathway transports anions nonselectively, one tranports cations nonselectively, and one facilitates the specific uptake of sugars. Regulated by ATP binding (Tanabe et al., 2010). Exhibits voltage-dependent closure (Jadhav et al. 2013).
  Example: Bacteria Proteobacteria PorB porin of Neisseria meningitidis (Q51271)
  Substrates: ion, UDP-sugar

1.B.1.5.6  Porin of 434 aas amd 1 N-terminal TMS.
  Example: Porin of Holophaga foetida [Acidobacteria]
  Substrates: molecule
  Protein: H1NZL7 - Porin - Holophaga foetida DSM 6591

1.B.1.6.1  Anion-selective porin protein 32, Omp32. The structure is known to 1.5 Å resolution (Zachariae et al. 2006).
  Example: Porin protein 32 of Comamonas (Delftia) acidovorans [Bacteria]
  Substrates: anion
  Protein: omp32 (P24305) - Outer membrane porin protein 32 - Delftia acidovorans (Pseudomonas acidovorans) (Comamonas acidovorans) - 1 TMS - Cell outer membrane / Multi-pass membrane protein
  Structures: 1E54, 2FGQ, 2FGR
  PMIDs: 1848840
  Pfam: PF00267

1.B.1.6.2  Outer membrane porin of 304 aas (Brunen et al. 1991).
  Example: OMP of Acidovorax delafieldii [Proteobacteria]
  Substrates: molecule
  Protein: C5T9B1 - Porin Gram-negative type - Acidovorax delafieldii 2AN

1.B.1.6.3  Outer membrane porin of 319 aas (Brunen et al. 1991).
  Example: OMP of Acidovorax delafieldii [Proteobacteria]
  Substrates: molecule
  Protein: C5T2L7 - Porin Gram-negative type - Acidovorax delafieldii 2AN - 1 TMS

1.B.1.6.4  Outer membrane porin of 313 aas
  Example: Porin of Desulfurispirillum indicum [Chrysiogenetes]
  Substrates: molecule
  Protein: E6W0L5 - Porin Gram-negative type - Desulfurispirillum indicum (strain ATCC BAA-1389 / S5) - 1 TMS

1.B.1.6.5  
  Protein: CAQ72003.1

1.B.1.7.1  Chitoporin, ChiP of 366 aas and 1 N-terminal TMS. Its synthesis is induced by (GlcNAcn, n = 2-6, but not by GlcNAc or other sugars. A nulll mutant did not grow on GlcNAc3 and transported a nonmetabolizable analogue of GlcNAc2 at a reduced rate. (Keyhani et al., 2000).
  Example: ChiP of Vibrio furnissii [Bacteria]
  Substrates: oligosaccharide
  Protein: chiP (Q9KK91) - Chitoporin - Vibrio furnissii - 1 TMS - Cell membrane / Multi-pass membrane protein
  PMIDs: 10913115
  Pfam: PF00267

1.B.1.7.2  Sugar-specific chitoporin of 375 aas, ChiP. The best substrate is chitohexose, but ChiP transports a variety of chitooligosaccharides. Trp136 is important for the binding affinity for chitohexaose (Chumjan et al. 2015). X-ray crystal structures of ChiP from V. harveyi in the presence and absence of chito-oligosaccharides have been solved (Aunkham et al. 2018). Structures without bound sugar reveal a trimeric assembly with an unprecedented closing of the transport pore by the N-terminus of a neighboring subunit. Substrate binding ejects the pore plug to open the transport channel.The structures explain the exceptional affinity of ChiP for chito-oligosaccharides and point to an important role of the N-terminal gate in substrate transport (Aunkham et al. 2018). Hydrogen-bonds contribute to sugar permeation (Chumjan et al. 2019). This protein is 90% identical to the chitoporin of the Vibrio campbellii chitoporin (Aunkham et al. 2020). The C2 entity of chitosugars is crucial for the molecular selectivity of the Vibrio campbellii chitoporin (Suginta et al. 2021).
  Example: ChiP of Vibrio harveyi [Proteobacteria]
  Protein: L0RVU0 - Chitoporin - Vibrio harveyi - 1 TMS
  Structures: 5MDO, 5MDP, 5MDQ, 5MDR, 5MDS

1.B.1.8.1  Low ion selective porin (PK/PCl = 4), OmpT (high permeability to bile) (Simonet et al., 2003). OmpT has an effective radius of 0.43nm, and acidic pH, high ionic strength, or exposure to polyethyleneglycol stabilizes a less conductive state (Duret & Delcour, 2010). It binds the biofilm matrix protein, Bap1, which influences antimicrobial peptide (polymyxin B and LL-37) resistance (Duperthuy et al. 2013). The high resolution structures of OmpT and OmpU, the two major porins in V. cholerae, have been determined, and both have unusual constrictions that create narrower barriers for small-molecule permeation and change the internal electric fields of the channels (Pathania et al. 2018).
  Example: OmpT of Vibrio cholerae (AAC28105) [Bacteria]
  Substrates: ion
  Protein: ompT (O86021) - OmpT - Vibrio cholerae - 1 TMS - Secreted
  Structures: 5OYK
  PMIDs: 10632889

1.B.1.8.2  Putative uncharacterized protein
  Example: Tresu_2327 of Treponema succinifaciens [None]
  Protein: TRESU_RS11850 (F2NWK1) - Putative uncharacterized protein - Treponema succinifaciens (strain ATCC 33096 / DSM 2489 / 6091) - 1 TMS
  Pfam: PF02530

1.B.1.8.3  Porin-like protein H (37 kDa outer membrane protein)
  Example: ompH of Photobacterium profundum ) [None]
  Substrates: molecule
  Protein: ompH (P29739) - Porin-like protein H - Photobacterium profundum (strain SS9) - 1 TMS - Cell outer membrane / Multi-pass membrane protein
  PMIDs: 8396546, 15746425, 2479840

1.B.1.8.4  OmpT of 322 aas and 1 N-terminal TMS. OmpT is a promising vaccine candidate against V. ichthyoenteri infections in fish (Tang et al. 2019).
  Example: OmpT of Vibrio ichthyoenteri
  Substrates: molecule
  Protein: EGU43430.1 - outer membrane protein OmpT - Vibrio ichthyoenteri ATCC 700023 - 1 TMS

1.B.1.8.5  OmpH, porin-like protein H precursor of 298 aas and 1 N-terminal TMS
  Example: OmpH of Reinekea blandensis
  Substrates: molecule
  Protein: EAR10823.1 - OMPH_PHOPR Porin-like protein H precursor - Reinekea blandensis MED297 - 1 TMS

1.B.1.8.6  Porin of 352 aas
  Example: Porin of Vibrio mediterranei
  Substrates: molecule
  Protein: EDL55526.1 - hypothetical protein VSAK1_23339 - Vibrio mediterranei AK1

1.B.1.9.1  The outer membrane porin, M35 (Easton et al., 2005)
  Example: M35 of Moraxella catarrhalis (AAX99225) [Bacteria]
  Substrates: molecule
  Protein: Q3MK85 - Outer membrane porin M35 - Moraxella catarrhalis - Membrane / Multi-pass membrane protein
  PMIDs: 16159786
  Pfam: PF00267

1.B.1.9.2  Major porin of 369 aas, involved in anaerobic respiration, positively regulated by both CRP and FNR, OmpS38 or Omp35 (Gao et al. 2015).
  Example: OmpS38 of Shewanella oneidensis
  Substrates: molecule
  Protein: Q8EAK6 - Outer membrane porin Omp35 - Shewanella oneidensis (strain MR-1) - 1 TMS

1.B.1.10.1  Legiobactin receptor, LbtU of 361 aas with one N-terminal TMS and 16 predicted beta-strands (Chatfield et al., 2011).
  Example: Bacteria Pseudomonadota LbtU of Legionella pneumoniae (E2JEY3)
  PMIDs: 21278293

1.B.1.11.1  Putative porin (based on homology) of 375 aas
  Example: Putative porin of Helicobacter hepaticus [Proteobacteria]
  Substrates: molecule
  Protein: Q7VFG3 - Uncharacterized protein - Helicobacter hepaticus (strain ATCC 51449 / 3B1) - 1 TMS

1.B.1.12.1  Porin of 194 aas and 10 transmembrane β-strands, Omp1X (Park et al. 2014).
  Example: Bacteria Pseudomonadota Porin of Xanthomonas oryzae
  Substrates: molecule